PLXNA4
Type: protein
Organism: Homo sapiens
Identifier: Q9HCM2
Protein name: Plexin-A4

Curated causal relations that act on it:
1. SEMA3A (Semaphorin-3A) up-regulates the activity of PLXNA4 by binding.
  Evidence (PMID 25335892; Homo sapiens, endothelial cell, U-87MG cell): We provide evidence suggesting that, in endothelial cells and glioblastoma cells, plexin-A4 is a required component of both Sema3A and Sema3B receptor complexes and inhibition of its expression nullifies both Sema3A and Sema3B signaling. The specificity for Sema3A or Sema3B is determined by the presence of plexin-A1 in Sema3A receptors and plexin-A2 in Sema3B receptors, and silencing each abrogates signaling by the appropriate semaphorin.
2. SEMA3B (Semaphorin-3B) up-regulates the activity of PLXNA4 by binding.
  Evidence (PMID 25335892; Homo sapiens, endothelial cell, U-87MG cell): We provide evidence suggesting that, in endothelial cells and glioblastoma cells, plexin-A4 is a required component of both Sema3A and Sema3B receptor complexes and inhibition of its expression nullifies both Sema3A and Sema3B signaling. The specificity for Sema3A or Sema3B is determined by the presence of plexin-A1 in Sema3A receptors and plexin-A2 in Sema3B receptors, and silencing each abrogates signaling by the appropriate semaphorin.